Reaction: GDP-fucose + Gal-beta1-3-GalNAc-alpha-O-p-nitrophenol <-> GDP + Fuc-alpha1-2-Gal-beta1-3-GalNAc-alpha-O-p-nitrophenol (SABIO-RK)

Caenorhabditis elegans: Hexosyltransferases (EC 2.4.1), F08A8.5 (A5Z2X3). Source: A novel alpha1,2-fucosyltransferase (CE2FT-2) in Caenorhabditis elegans generates H-type 3 glycan structures (PMID 18252778).
  Gal-beta1-3-GalNAc-alpha-O-p-nitrophenol + GDP-fucose => Fuc-alpha1-2-Gal-beta1-3-GalNAc-alpha-O-p-nitrophenol + GDP; rate law Michaelis-Menten; recombinant; pH 7, 25 °C; concentration(Gal-beta1-3-GalNAc-alpha-O-p-nitrophenol) 0 to 0.005 M, Km(Gal-beta1-3-GalNAc-alpha-O-p-nitrophenol) 0.00061 M, concentration(GDP-fucose) 5e-05 M
  Gal-beta1-3-GalNAc-alpha-O-p-nitrophenol + GDP-fucose => GDP + Fuc-alpha1-2-Gal-beta1-3-GalNAc-alpha-O-p-nitrophenol; rate law Michaelis-Menten; recombinant; pH 7, 25 °C; concentration(GDP-fucose) 0 to 0.004 M, concentration(Gal-beta1-3-GalNAc-alpha-O-p-nitrophenol) 0.0003 M, Km(GDP-fucose) 0.001 M